One subsystem of Curated model of A. baumannii ATCC 19606 (BioModels MODEL2406250008), a genome-scale metabolic model of Acinetobacter baumannii ATCC 19606 = CIP 70.34 = JCM 6841: 1 reaction and 1 gene.

- Acetyl-CoA + Demethylphosphinothricin <=> CoA + N-Acetyldemethylphosphinothricin in the cytoplasm. acetyl-CoA:demethylphosphinothricin N-acetyltransferase, encoded by PROKKA_03144.

Subsystem: Phosphonate and phosphinate metabolism; rn01110 Biosynthesis of secondary metabolites